N6AMT1-TRM112 methyltransferase complex
Organism: Homo sapiens
Complex Portal accession: CPX-2866
Also called: C21orf127-TRMT112 complex; KMT9 complex; HEMK2–TRMT112 complex
Assembly: Heterodimer

S-adenosylmethionine-dependent methyltransferase which catalyzes the monomethylation of histone H4 lysine-12 thus controlling the expression of genes encoding molecules involved in the cell cycle. Catalyzes N5-methylation of Glu residue of proteins with a Gly-Gln-X-X-X-Arg motif.

Properties: TRMT112 binding stabilises its partner methyltransferase while also enhancing substrate binding.

Gene Ontology: S-adenosylmethionine-dependent methyltransferase activity (GO:0008757); histone methyltransferase complex (GO:0035097); nucleus (GO:0005634); cytoplasm (GO:0005737); histone H4 methyltransferase activity (GO:0140939)

Components:
1. S-adenosyl-L-methionine zwitterion (CHEBI:59789), 1 copy
2. TRMT112 (Multifunctional methyltransferase subunit TRM112-like protein, UniProt Q9UI30), 1 copy
3. HEMK2 (Methyltransferase HEMK2, UniProt Q9Y5N5), 1 copy

EC: 2.1.1
Rhea reactions: RHEA:57452
Reactome: R-HSA-6800133
PDB structures: 6KMR, 6KMS, 6PED, 6H1D, 6KHS, 6K0X
Evidence: physical interaction evidence used in manual assertion (ECO:0000353); intact:EBI-30812382
References: PMID 31061526, PMID 34948388